Reaction: hydroquinone O-beta-D-glucopyranoside (MNXM1371473) [side 1] + phosphoenolpyruvate (MNXM73) [side 2] = pyruvate (MNXM23) [side 2] + arbutin 6-phosphate (MNXM2806) [side 2]
Mass and charge balanced. Transport between compartments.

The same reaction in each source database:
- BiGG: Arbutin 6-phosphate [cytosol] + Pyruvate [cytosol] = Phosphoenolpyruvate [cytosol] + Arbutin C12H16O7 [extracellular]
- BiGG: Arbutin 6-phosphate [cytosol] + Pyruvate [cytosol] = Phosphoenolpyruvate [cytosol] + Arbutin C12H16O7 [periplasm]
- Rhea: hydroquinone O-beta-D-glucopyranoside(out) + phosphoenolpyruvate(in) = arbutin 6-phosphate(in) + pyruvate(in)
- ModelSEED: Phosphoenolpyruvate [inside] + Ursin [outside] = Pyruvate [inside] + Arbutin-6P [inside]
- VMH: Phosphoenolpyruvate [cytosol] + Arbutin [extracellular] => Pyruvate [cytosol] + Arbutin 6-phosphate [cytosol]
- VMH: Phosphoenolpyruvate [cytosol] + Arbutin [periplasm] => Pyruvate [cytosol] + Arbutin 6-phosphate [cytosol]

Names: Arbutin transport via PEPPyr PTS; Arbutin transport via PEP:Pyr PTS (periplasm); arbutin transport via PEP:Pyr PTS; ARBTpts; TRANS-RXN-153.cp; beta-glucoside-specific PTS system IIABC component

Source identifiers: BiGG ARBTpts, BiGG ARBTptspp, Rhea 34943, ModelSEED rxn05501, ModelSEED rxn29061, VMH ARBTpts, VMH ARBTptspp
MetaNetX MNXR153015
